Transport systems of one family in the Transporter Classification Database (α-Type Channels).

The colicin E1 lysis protein, Lys3
  Example: Lys3 of E. coli (P05821) [Enteric Bacteria]
  Protein: lys (P05821) - Lysis protein for colicin E1 - Escherichia coli - 1 TMS - Cell outer membrane / Lipid-anchor
  PMIDs: 3936034, 7972047

The colicin A lysis protein, Cal
  Example: Cal of E. coli (P06962) [Enteric bacteria]
  Protein: cal (P06962) - Lysis protein for colicin A - Citrobacter freundii - 1 TMS - Cell outer membrane / Lipid-anchor
  PMIDs: 3889552, 2832701

Lysis protein for Colicin E7 (LysE7)
  Example: LysE7 of E. coli (Q03709) [Enteric bacteria]
  Protein: lys (Q03709) - Lysis protein for colicin E7 - Escherichia coli - 1 TMS - Cell outer membrane / Lipid-anchor
  PMIDs: 2045785

Lysis protein for colicin E6 of 46 aas with 1 N-terminal TMS.
  Example: Lysis colicin E6 of Shigella boydii
  Substrates: molecule
  Protein: RIG73099.1 - lysis protein for colicin E6 - Shigella boydii

Together, these records describe The Colicin Lysis Protein (CLP) Family (TC 1.A.73).